The L-Lysine Exporter (LysE) Family (TC 2.A.75)
===============================================

Transporter Classification Database family. Class 2: Electrochemical Potential-driven Transporters; subclass 2.A: Porters (uniporters, symporters, antiporters). Superfamily: LysE Superfamily.

Two members of the LysE family (LysE of Corynebacterium glutamicum and ArgO of E. coli) have been functionally characterized, but functionally uncharacterized homologues are encoded within the genomes of many bacteria including Mycobacterium tuberculosis, Bacillus subtilis, Aeromonas salmonicida, Helicobacter pylori, Vibrio cholerae and Yersinia pestis. Thus, LysE family members are found widely distributed in Gram-negative and Gram-positive bacteria. These proteins are 190-240 amino acyl residues in length and possess six hydrophobic regions. PhoA fusion analyses of LysE of C. glutamicum provided evidence for a 5 transmembrane α-helical spanner (TMS) typology with the N-terminus inside and the C-terminus outside (Vrljic et al., 1999). However, some evidence suggests a 6 TMS topology (R. Kramer, personal communication).

LysE appears to catalyze unidirectional efflux of L-lysine (and other basic amino acids such as L-arginine), and it provides the sole route for L-lysine excretion. The energy source is believed to be the proton motive force (H+ antiport). The E. coli ArgO homologue effluxes arginine and possibly lysine and canavanine as well (Nandineni and Gowrishankar, 2004).

Early studies showed that the LysE family is related to the RhtB family (TC #2.A.76) as well as the CadD family (TC #2.A.77) based both on the similar sizes and topologies of their members and on PSI-BLAST results (Vrljic et al., 1999). Thus, three families comprise the LysE superfamily, the members of which are restricted to bacteria and archaea.

The generalized transport reaction for LysE is:

Lysine (in) + [nH+ (out) or nOH- (in)] Lysine (out) + [nH+ (in) or nOH- (out)]